Organism: Pseudomonas aeruginosa PAO1
Location: Cytoplasmic
General function: biosynthetic process
Specific function: transferase activity, transferring glycosyl groups, transferase activity, transferring glycosyl groups

## Gene Ontology
Function: transferase activity, transferring glycosyl groups; transferase activity, transferring glycosyl groups
Process: biosynthetic process

Protein: WapH probable glycosyl transferase (wapH, PA5004)